Pathway: adenosylcobalamin biosynthesis
Organism: Pseudomonas paraeruginosa (strain DSM 24068 / PA7) (Pseudomonas aeruginosa (strain PA7))

Class: Cofactor biosynthesis

Member: Cobyric acid synthase, gene cobQ (PSPA7_4113), UniProt A6V8T2
  Function: Catalyzes amidations at positions B, D, E, and G on adenosylcobyrinic A,C-diamide. NH(2) groups are provided by glutamine, and one molecule of ATP is hydrogenolyzed for each amidation.
  Evidence for the pathway: by sequence model

Sub-pathway: precorrin-2 from uroporphyrinogen III
Step 1 of 1: Siroheme synthase, gene cysG (PSPA7_2597), UniProt A6V4H6, EC 2.1.1.107, 1.3.1.76, 4.99.1.4
  uroporphyrinogen III + 2 S-adenosyl-L-methionine = precorrin-2 + 2 S-adenosyl-L-homocysteine + H(+) [RHEA:32459]
  precorrin-2 + NAD(+) = sirohydrochlorin + NADH + 2 H(+) [RHEA:15613]
  siroheme + 2 H(+) = sirohydrochlorin + Fe(2+) [RHEA:24360]
  Evidence for the pathway: by sequence model

Sub-pathway: sirohydrochlorin from precorrin-2
Step 1 of 1: Siroheme synthase, gene cysG (PSPA7_2597), UniProt A6V4H6, EC 2.1.1.107, 1.3.1.76, 4.99.1.4
  uroporphyrinogen III + 2 S-adenosyl-L-methionine = precorrin-2 + 2 S-adenosyl-L-homocysteine + H(+) [RHEA:32459]
  precorrin-2 + NAD(+) = sirohydrochlorin + NADH + 2 H(+) [RHEA:15613]
  siroheme + 2 H(+) = sirohydrochlorin + Fe(2+) [RHEA:24360]
  Evidence for the pathway: by sequence model

Sub-pathway: cob(II)yrinate a,c-diamide from sirohydrochlorin (anaerobic route)
Step 6 of 10: Cobalt-precorrin-5B C(1)-methyltransferase, gene cbiD (PSPA7_2246), UniProt A6V3I3, EC 2.1.1.195
  Co-precorrin-5B + S-adenosyl-L-methionine = Co-precorrin-6A + S-adenosyl-L-homocysteine [RHEA:26285]
  Evidence for the pathway: by sequence model

Sub-pathway: adenosylcobalamin from cob(II)yrinate a,c-diamide
Step 7 of 7: Adenosylcobinamide-GDP ribazoletransferase, gene cobS (PSPA7_4108), UniProt A6V8S8, EC 2.7.8.26
  alpha-ribazole + adenosylcob(III)inamide-GDP = adenosylcob(III)alamin + GMP + H(+) [RHEA:16049]
  alpha-ribazole 5'-phosphate + adenosylcob(III)inamide-GDP = adenosylcob(III)alamin 5'-phosphate + GMP + H(+) [RHEA:23560]
  Cofactors: Mg(2+)
  Location: Cell inner membrane; Multi-pass membrane protein
  Function: Joins adenosylcobinamide-GDP and alpha-ribazole to generate adenosylcobalamin (Ado-cobalamin). Also synthesizes adenosylcobalamin 5'-phosphate from adenosylcobinamide-GDP and alpha-ribazole 5'-phosphate.
  Evidence for the pathway: by sequence model
